MNXR183788: reaction in the MetaNetX namespace

Reaction: geranylgeranyl bacteriochlorophyllide b (MNXM1100425) + diphosphate (MNXM11) = bacteriochlorophyllide b (MNXM1100703) + H(+) (MNXM1) + (2E,6E,10E)-geranylgeranyl diphosphate (MNXM728266)
Mass and charge balanced.
Compounds:
- geranylgeranyl bacteriochlorophyllide b (MNXM1100425; seedM:cpd31745), C55H66MgN4O6, charge 0, SMILES C/C=C1/C2=CC3=C(C)C4=C5C(=C6[C@@H](CCC(=O)OC/C=C(\C)CC/C=C(\C)CC/C=C(\C)CCC=C(C)C)[C@H](C)C7=CC8=C(C)C(C(C)=O)=C9C=C([C@@H]1C)N2[Mg](N89)(N35)N76)[C@@H](C(=O)OC)C4=O
- diphosphate (MNXM11; chebi:33019), HO7P2, charge -3, SMILES [H]OP(=O)([O-])OP(=O)([O-])[O-]
- bacteriochlorophyllide b (MNXM1100703; seedM:cpd33914), C35H33MgN4O6, charge -1, SMILES C/C=C1/C2=CC3=C(C)C4=C5C(=C6[C@@H](CCC(=O)[O-])[C@H](C)C7=CC8=C(C)C(C(C)=O)=C9C=C([C@@H]1C)N2[Mg](N89)(N35)N76)[C@@H](C(=O)OC)C4=O
- H(+) (MNXM1; mnx:PROTON), H, charge 1, SMILES [H+]
- (2E,6E,10E)-geranylgeranyl diphosphate (MNXM728266; chebi:58756), C20H33O7P2, charge -3, SMILES CC(C)=CCC/C(C)=C/CC/C(C)=C/CC/C(C)=C/COP(=O)([O-])OP(=O)([O-])[O-]

The same reaction in each source database:
- ModelSEED rxn40990: Geranylgeranyl diphosphate + bacteriochlorophyllide b = PPi + geranylgeranyl bacteriochlorophyllide b
